RHEA:38311: carminomycin 4-O-methyltransferase

Enzyme classification: EC 2.1.1.292, carminomycin 4-O-methyltransferase
Equation: carminomycin + S-adenosyl-L-methionine = daunorubicin + S-adenosyl-L-homocysteine + H(+)
Left side:
- carminomycin [carminomycin(1+)]: CHEBI:75730; formula C26H28NO10, charge 1; SMILES CC(=O)[C@]1(O)Cc2c(O)c3c(c(O)c2[C@@H](O[C@H]2C[C@H]([NH3+])[C@H](O)[C@H](C)O2)C1)C(=O)c1c(O)cccc1C3=O
- S-adenosyl-L-methionine [S-adenosyl-L-methionine zwitterion]: CHEBI:59789; formula C15H23N6O5S, charge 1; SMILES C[S+](CC[C@H]([NH3+])C(=O)[O-])C[C@H]1O[C@@H](n2cnc3c(N)ncnc32)[C@H](O)[C@@H]1O
Right side:
- daunorubicin [daunorubicin(1+)]: CHEBI:64677; formula C27H30NO10, charge 1; SMILES COc1cccc2c1C(=O)c1c(O)c3c(c(O)c1C2=O)C[C@@](O)(C(C)=O)C[C@@H]3O[C@H]1C[C@H]([NH3+])[C@H](O)[C@H](C)O1
- S-adenosyl-L-homocysteine [S-adenosyl-L-homocysteine zwitterion]: CHEBI:57856; formula C14H20N6O5S, charge 0; SMILES Nc1ncnc2c1ncn2[C@@H]1O[C@H](CSCC[C@H]([NH3+])C(=O)[O-])[C@@H](O)[C@H]1O
- H(+) [hydron]: CHEBI:15378; formula H, charge 1; SMILES [H+]
Reaction SMILES (left to right): CC(=O)[C@]1(O)CC2=C(C(O)=C3C(=O)C4=C(O)C=CC=C4C(=O)C3=C2O)[C@@H](O[C@H]2C[C@H]([NH3+])[C@H](O)[C@H](C)O2)C1.C[S+](CC[C@H]([NH3+])C(=O)[O-])C[C@H]1O[C@@H](N2C=NC3=C2N=CN=C3N)[C@H](O)[C@@H]1O>>COC1=C2C(=O)C3=C(O)C4=C(C[C@@](O)(C(C)=O)C[C@@H]4O[C@H]4C[C@H]([NH3+])[C@H](O)[C@H](C)O4)C(O)=C3C(=O)C2=CC=C1.NC1=NC=NC2=C1N=CN2[C@@H]1O[C@H](CSCC[C@H]([NH3+])C(=O)[O-])[C@@H](O)[C@H]1O.[H+]
Status: approved, chemically balanced.
Cross-references: KEGG R06693; MetaCyc RXN-14828

Enzymes curated in Swiss-Prot (2 proteins, 2 organisms):
- Streptomyces peucetius: dnrK, Carminomycin 4-O-methyltransferase DnrK (Q06528; experimental; PMID:15273252)
- Streptomyces sp. (strain C5): dauK, Carminomycin 4-O-methyltransferase DauK (Q55216; experimental; PMID:8360627, PMID:9098063)

Literature: PMID:15273252, PMID:8360627
